EC 2.7.1.94: acylglycerol kinase (BRENDA) (part 1 of 2)
Reaction: ATP + acylglycerol = ADP + acyl-sn-glycerol 3-phosphate
Class: Transferases > Transferring phosphorus-containing groups > Phosphotransferases with an alcohol group as acceptor
Synonyms: 1-MGK, 1-monoacylglycerol kinase, 2-MGK, 2-monoacylglycerol kinase, acylglycerol kinase, AGK, kinase, monoacylglycerol (phosphorylating), MGK, monoacylglycerol kinase, monoglyceride kinase, monoglyceride phosphokinase, More, MULK, multisubstrate lipid kinase, sn-2-monoacylglycerol kinase
KEGG pathways: Biosynthesis of secondary metabolites; Glycerolipid metabolism; Glycerophospholipid metabolism
MetaCyc pathways: phosphatidate metabolism, as a signaling molecule; type I lipoteichoic acid biosynthesis (S. aureus)

Protein in Homo sapiens: studied in [Spiegel 2005, Bektas 2005, Spiegel 2007, Nouh 2009, Abu El-Asrar 2012, Siriwardena 2013]; AGK (Q53H12) [Aldahmesh 2012, Liu 2016, Kang 2017, Martensson 2017]; isozyme gamma; isozyme theta; isozyme delta2; isozyme epsilon; isozyme eta1; isozyme kappa; isozyme zeta1 [Sato 2016]; AGK (Q53H12) (gene agk) [Chen 2013, Wang 2014, Liu 2015, Zhu 2016, Sun 2016]
Natural substrates and products in Homo sapiens: the enzyme plays a critical role in epidermal growth factor-induced mitogenesis of prostate cancer cells via EGF and IFG-II, and lysophosphatidic acid, the first way can be inhibited by enzyme suppression, the second cannot, enzyme function and regulation in initiation and progression of prostate cancer, lysophosphatidic acid enhances surival and suppresses apoptosis by reducing levels of the apoptosis-promoting protein Bax, and is involved in signal transduction pathways, overview [Spiegel 2005]; ATP + diacylglycerol -> ADP + phosphatidic acid (product: i.e. diacyl-glycerol 3-phosphate, regulation mechanism, overview) [Bektas 2005]; ATP + monoacylglycerol -> ADP + lysophosphatidic acid (product: i.e. acyl-sn-glycerol 3-phosphate, regulation mechanism, overview) [Bektas 2005]; lysophosphatidic acid induces the cytokine interleukin-8 correlated with angiogenesis, tumorigenicity, and cancer cell proliferation, the enzyme modulates cross talk with EGFR in prostate cancer cells, enzyme regulates the synthesis of the bioactive phospholipids lysophosphatidic acid and phosphatidic acid, activation of extracellular signal related kinase 1 and 2, thus being involved in pathenogenesis of cancer via enhanced cell proliferation [Bektas 2005]; ATP + acylglycerol -> ADP + acyl-sn-glycerol 3-phosphate [Wang 2014, Zhu 2016]; ATP + acylglycerol -> ADP + lysophosphatidic acid [Liu 2016, Kang 2017, Martensson 2017]
Substrates and products in Homo sapiens: ATP + 2-arachidonoyl-glycerol -> ADP + 2-arachidonoyl-glycerol 3-phosphate [Spiegel 2005]; ATP + diacylglycerol -> ADP + phosphatidic acid (product: i.e. diacyl-glycerol 3-phosphate) [Spiegel 2005, Bektas 2005]; ATP + monoacylglycerol -> ADP + lysophosphatidic acid (product: i.e. acyl-sn-glycerol 3-phosphate) [Spiegel 2005, Bektas 2005]; ATP + 1,2-dioleoyl-sn-glycerol -> ADP + 1,2-dioleoyl-sn-glycerol 3-phosphate (recombinant enzyme) [Bektas 2005]; ATP + 1-oleoyl-sn-glycerol -> ADP + 1-oleoyl-sn-glycerol 3-phosphate (recombinant enzyme) [Bektas 2005]; ATP + 1-palmitoyl-sn-glycerol -> ADP + 1-palmitoyl-sn-glycerol 3-phosphate (recombinant enzyme) [Bektas 2005]; ATP + 1-stearoyl-sn-glycerol -> ADP + 1-stearoyl-sn-glycerol 3-phosphate (recombinant enzyme) [Bektas 2005]; ATP + 2-arachidonoyl-glycerol -> ADP + 2-arachidonoyl-glycerol 3-phosphate (recombinant enzyme) [Bektas 2005]; no activity by the recombinant enzyme with C6-ceramide and sphingosine [Bektas 2005]; ATP + 2-arachidonoyl glycerol -> ADP + 2-arachidonoylglycerol 3-phosphate [Spiegel 2007]; ATP + diacylglycerol -> ADP + phosphatidic acid [Spiegel 2007]; ATP + monoacylglycerol -> ADP + lysophosphatidic acid [Spiegel 2007]; ATP + acylglycerol -> ADP + acyl-sn-glycerol 3-phosphate (the enzyme acts on both 1- and 2-acylglycerols, substrate specificity, overview) [Sato 2016]; in addition to its main activity, phosphorylation of 1,2-diacyl-sn-glycerol to 1,2-diacyl-sn-glycerol 3-phosphate, EC 2.7.1.107, the enzyme also shows acylglycerol kinase activity, EC 2.7.1.94. Both monoacylglycerol kinase activities are low [Sato 2016]; in addition to its main activity, phosphorylation of 1,2-diacyl-sn-glycerol to 1,2-diacyl-sn-glycerol 3-phosphate, EC 2.7.1.107, the enzyme also shows acylglycerol kinase activity, EC 2.7.1.94. Both monoacylglycerol kinase activities are very low [Sato 2016]; in addition to its main activity, phosphorylation of 1,2-diacyl-sn-glycerol to 1,2-diacyl-sn-glycerol 3-phosphate, EC 2.7.1.107, the enzyme also shows acylglycerol kinase activity, EC 2.7.1.94. The 2-MGK activity is very low [Sato 2016]
Cofactors in Homo sapiens: ATP [Bektas 2005, Sato 2016, Wang 2014, Zhu 2016]
Metals and ions in Homo sapiens: Mg2+ (required) [Sato 2016]
Inhibitors (-) in Homo sapiens: octyl-beta-glucopyranoside (inhibits the recombinant enzyme in cell extract of transfected NIH 3T3 cells) [Bektas 2005]
Function in Homo sapiens: evolution (comprehensive analysis on the 1-monoacylglycerol kinase (1-MGK) and 2-monoacylglycerol kinase (2-MGK) activities of ten diacylglyceol kinase (DGK) isozymes, EC 2.7.1.107, from different organisms. Type I (alpha, beta, and gamma), type II (delta, eta, and kappa) and type III (epsilon) DGKs have 7.9-19.2% 2-MGK activity compared to their DGK activities, whereas their 1-MGK activities are below 3.0%. Both the 1-MGK and 2-MGK activities of the type IV DGKs (lambda and iota) are below 1% relative to their DGK activities. Type V DGKtheta has approximately 6% 1-MGK activity and below 2% 2-MGK activity compared to its DGK activity. Purified DGKtheta exhibits the same results, indicating that its 1-MGK activity is intrinsic. DGK isozymes are categorized into three types with respect to their 1-MGK and 2-MGK activities: those having (1) 2-MGK activity relatively stronger than their 1-MGK activity (types I-III), (2) only negligible 1-MGK and 2-MGK activities (type IV), and (3) 1-MGK activity stronger than its 2-MGK activity (type V). The 1-MGK activity of DGKtheta and the 2-MGK activity of DGKalpha are stronger than those of the acylglycerol kinase reported as 1-MGK and 2-MGK to date) [Sato 2016]; evolution (comprehensive analysis on the 1-monoacylglycerol kinase (1-MGK) and 2-monoacylglycerol kinase (2-MGK) activities of ten diacylglyceol kinase (DGK) isozymes, EC 2.7.1.107, from different organisms. Type I (alpha, beta, and gamma), type II (delta, eta, and kappa) and type III (epsilon) DGKs have 7.9-19.2% 2-MGK activity compared to their DGK activities, whereas their 1-MGK activities are below 3.0%. Both the 1-MGK and 2-MGK activities of the type IV DGKs (zeta and iota) are below 1% relative to their DGK activities. Type V DGKtheta has approximately 6% 1-MGK activity and below 2% 2-MGK activity compared to its DGK activity. Purified DGKtheta exhibits the same results, indicating that its 1-MGK activity is intrinsic. DGK isozymes are categorized into three types with respect to their 1-MGK and 2-MGK activities: those having (1) 2-MGK activity relatively stronger than their 1-MGK activity (types I-III), (2) only negligible 1-MGK and 2-MGK activities (type IV), and (3) 1-MGK activity stronger than its 2-MGK activity (type V). The 1-MGK activity of DGKtheta and the 2-MGK activity of DGKalpha are stronger than those of the acylglycerol kinase reported as 1-MGK and 2-MGK to date) [Sato 2016]; malfunction (presence or absence of 1-MGK and 2-MGK activities may be essential to the pathophysiological functions of each DGK isozyme) [Sato 2016]
Function in Homo sapiens: physiological function (acylglycerol kinase (AGK) is a multisubstrate lipid kinase, that catalyzes the production of lysophosphatidic acid and phosphatidic acid from monoacylglycerol and diacylglycerol. Acylglycerol kinase augments JAK2/STAT3 signaling in esophageal squamous cells, the enzyme AGK directly interacts with the JH2 domain to relieve inhibition of JAK2 and activate JAK2/STAT3 signaling. AGK levels significantly correlate with increased STAT3 phosphorylation, poorer disease-free survival, and shorter overall survival in primary esophageal squamous cell cancer cell, and AGK expression is significantly correlated with JAK2/STAT3 hyperactivation in esophageal squamous cell cancer cell, as well as in lung and breast cancer. Overexpression of AGK leads to activation of EGF receptor and promotes the proliferation and migration of prostate cancer cells, suggesting that AGK might act as a potent oncogene. AGK enhances JAK2 activity by blocking JH2-mediated autoinhibition of JAK2. Solid tumor cells override the autoinhibitory effect of JH2 to maintain activation of JAK2/STAT3 signaling, mechanism, overview. Enzyme AGK is a JH2 domain-interacting protein that activates the JAK2/STAT3 pathway) [Chen 2013]; malfunction (enzyme overexpression significantly enhances, whereas silencing endogenous enzyme AGK inhibits the proliferation and tumorigenicity of breast cancer cells both in vitro and in vivo. Overexpression of AGK enhances G1-S phase transition in breast cancer cells, which is associated with activation of AKT, suppression of FOXO1 transactivity, downregulation of cyclin-dependent kinase inhibitors p21Cip1 and p27Kip1 and upregulation of the cell cycle regulator cyclin D1) [Wang 2014]; physiological function (acylglycerol kinase promotes cell proliferation and tumorigenicity in breast cancer via suppression of the FOXO1 transcription factor, FOXO1 is considered to be a tumor suppressor. The enzyme significantly correlates with patients' clinicopathologic characteristics, including clinical stage and tumor-nodule-metastasis (TNM) classification) [Wang 2014]; malfunction (cell proliferation and cell cycle progression of an established voral squamous cell carcinoma cell, OSCC, cell line are decreased following enzyme AGK knockdown, and are enhanced by enzyme AGK overexpression in vitro. Aberrant AGK expression in OSCC is associated with cell proliferation and cell cycle progression. Knockdown of AGK results in reduced mRNA and protein expression levels of cyclin D1 and p-Rb, whereas the expression levels of p21 are increased) [Liu 2015]
Function in Homo sapiens: physiological function (acylglycerol kinase is a multisubstrate lipid kinase, that is associated with the progression of various types of human cancer, it promotes proliferation and cell cycle progression of oral squamous cell carcinoma. Overexpression of AGK results in upregulation of the protein and mRNA expression levels of cyclin D1, and increases the expression levels of p-Rb, while p21 expression levels are downregulated. The enzyme may promote malignant cancer growth by regulating the expression of cyclin D1 and p21, during the G1-S phase transition) [Liu 2015]; physiological function (by acting as a lipid kinase, AGK catalyzes the phosphorylation of acylglycerol to generate lysophosphatidic acid , which is known to be involved in tumor progression, invasion, neovascularization, and metastasis. Overexpression of acylglycerol kinase is associated with poorer prognosis and lymph node metastasis in nasopharyngeal carcinoma. High expression of enzyme AGK is associated with significantly shorter overall and disease-free survival and is an independent prognostic factor for overall survival. High AGK expression is associated with lymph node metastasis and is an independent predicted factor for lymph node metastasis in nasopharyngeal carcinoma) [Zhu 2016]; physiological function (acylglycerol kinase contributes to cancer progression and unfavorable clinical outcomes of patients with early-stage cervical squamous cell cancer. Early-stage cervical squamous cell cancer patients with high AGK expression level had shorter progress-free survival and overall survival time compared with patients with low AGK expression levels) [Sun 2016]; malfunction (silencing the expression of the enzyme dramatically suppresses cell proliferation, migration and invasion of glioma cells in vitro) [Liu 2016]; physiological function (the enzyme plays an important role in the viability and motility of glioma cells. Enzyme upregulation is involved into glioma development and progression) [Liu 2016]; physiological function (the kinase activity of the enzyme is dispensable for protein import but required for the structural integrity of mitochondria and apoptotic resistance. The enzyme functions as a subunit of the carrier translocase TIM22 complex independent of its kinase activity. The enzyme mutated in Sengers syndrome is a subunit of the TIM22 complex. The enzyme is required for the import of membrane proteins ANT1 and SLC25A24 into mitochondria) [Kang 2017]; malfunction (the mutated enzyme is associated with Sengers syndrome) [Martensson 2017]
Function in Homo sapiens: metabolism (the enzyme has a dual function in protein translocation and lipid biosynthesis) [Martensson 2017]
Expression in Homo sapiens: expressions of enzyme is significantly correlated with primary Gleason grade of cancer foci and capsular invasion [Nouh 2009]; up-regulated (enzyme expression, at both mRNA and protein levels, are markedly upregulated in glioma tissues compared with non-neoplastic brain tissues) [Liu 2016]
Localisation in Homo sapiens: mitochondrion [Bektas 2005, Spiegel 2007, Siriwardena 2013, Wang 2014, Liu 2015, Kang 2017, Martensson 2017]; membrane (proliferative diabetic retinopathy and proliferative vitreoretinopathy epiretinal membranes) [Abu El-Asrar 2012]
Source tissue in Homo sapiens: PC-3 cell (prostate cancer cell line) [Spiegel 2005, Bektas 2005]; prostate cancer cell (cell lines, high expression level) [Spiegel 2005]; cervical carcinoma cell (high expression level) [Bektas 2005]; colon (low expression in normal and very low expression level in tumor cells) [Bektas 2005]; gastric cancer cell (high expression level) [Bektas 2005]; heart [Bektas 2005]; kidney [Bektas 2005]; kidney tumor cell [Bektas 2005]; no expression in ovary, lung, small intestine, and thymus [Bektas 2005]; prostate [Bektas 2005]; prostate cancer cell (enzyme expression is upregulated in prostate cancer) [Bektas 2005]; rectum (low expression level in normal and tumor cells) [Bektas 2005]; uterine cancer cell (high expression level) [Bektas 2005]; uterine cervix (low expression level) [Bektas 2005]; prostate cancer cell [Spiegel 2007, Nouh 2009]; AILNCaP cell [Nouh 2009]; DU-145 cell [Nouh 2009]; LNCaP cell [Nouh 2009]; PC-3 cell [Nouh 2009]; retina (proliferative diabetic retinopathy and proliferative vitreoretinopathy epiretinal membranes) [Abu El-Asrar 2012]; carcinoma cell [Chen 2013]; esophageal squamous cell carcinoma cell [Chen 2013]; breast cancer cell (enzyme overexpression) [Wang 2014]; MCF-7 cell [Wang 2014]; SKBR-3 cell [Wang 2014]; oral squamous cell carcinoma cell [Liu 2015]; SCC-25 cell [Liu 2015]; SCC-9 cell [Liu 2015]; Tca-8113 cell [Liu 2015]; tongue epithelial cell line [Liu 2015]; TSCCa cell [Liu 2015]; 5-8F cell [Zhu 2016]; 6-10B cell [Zhu 2016]; CNE-1 cell [Zhu 2016]; CNE-2 cell [Zhu 2016]; HK-1 cell [Zhu 2016]; lymph node [Zhu 2016]; nasopharyngeal carcinoma cell (enzyme AGK is significantly upregulated in NPC cell lines and clinical specimens as indicated by real-time PCR and Western blotting, overview) [Zhu 2016]; nasopharyngeal epithelium (primary, healthy) [Zhu 2016]; NP-69 cell [Zhu 2016]; SUNE-1 cell [Zhu 2016]; C33A cell [Sun 2016]; C4-1 cell [Sun 2016]; CaSki cell [Sun 2016]; cervical squamous cell carcinoma cell (enzyme overexpression in early stage) [Sun 2016]; HCC-94 cell [Sun 2016]; HeLa cell [Sun 2016]; quantitative real-time PCR expression analysis of AGK in six cervical cancer cell lines and four paired early stage CSCC specimens and normal cervical tissues, overview [Sun 2016]; SiHa cell [Sun 2016]; uterine cervix [Sun 2016]; glioma cell [Liu 2016]; U-251MG cell [Liu 2016]; U-87MG cell [Liu 2016]
Variants in Homo sapiens: G126E (site-directed mutagenesis, mutation of the conserved glycine residue of the glycine-rich loop of the ATP binding site, catalytically inactive mutant) [Bektas 2005]; inactivation of all genes by siRNA transfection, overview [Bektas 2005]; identification of a novel autosomal recessive cataract locus on 7q33-q36.1 in a multiplex consanguineous family with isolated congenital cataractl. Mutation is a splice-site mutation in AGK, encoding acylglycerol kinase, which leads to aberrant splicing and predicted premature truncation [Aldahmesh 2012]; homozygous mutation c.3G>A, p.M1I in the gene encoding acylglycerol kinase has been identified in two brothers who presented with vascular strokes, lactic acidosis, cardiomyopathy and cataracts, abnormal muscle cell histopathology and mitochondrial function. One proband had very abnormal mitochondria with citrate synthase crystals visible in electron micrographs, associated with markedly high citrate synthase activity. Homozygous c.979A>T, p.K327* mutation has been identified in a family with four affected members, of which two have been examined. They presented with similar clinical symptoms, but no strokes. Postmortem heart and skeletal muscle tissues showed low complex I, III and IV activities in the heart, but normal in the muscle. Skin fibroblasts showed elevated lactate/pyruvate ratios and low complex I+III activity [Siriwardena 2013]; overexpression of AGK sustains constitutive JAK2/STAT3 activation, consequently promoting the cancer stem cell population and augmenting the tumorigenicity of esophageal squamous cell carcinoma cells both in vivo and in vitro. Enzyme knockout by expression of specific RNAi in esophageal squamous cell cancer cells [Chen 2013]; TSCCa cells are transfected with lentiviral vectors encoding short hairpin (sh)RNA targeting human AGK for enzyme AGK knockdown. Overexpression of AGK results in upregulation of the protein and mRNA expression levels of cyclin D1, and increases the expression levels of p-Rb, while p21 expression levels are downregulated [Liu 2015]; G126E (inactive) [Kang 2017]
pH optimum in Homo sapiens: 7.2 (assay at) [Bektas 2005, Sato 2016]
Temperature optimum in Homo sapiens: 37 °C (assay at) [Bektas 2005]; 30 °C (assay at) [Sato 2016]
Cloning in Homo sapiens: DNA and amino acid sequence determination and analysis, expression in human PC-3 cells and HEK-293 cells, in mouse NIH 3T3 cells, and in rat RH7777 cells [Bektas 2005]; recombinant expression of human His6-tagged DGK isozyme theta from vector pSF-CMV-NH2-His-EKT3 in COS-7 cells [Sato 2016]; recombinant expression of human p3×FLAG-CMV-DGK isozyme delta2 in COS-7 cells [Sato 2016]; recombinant expression of human p3×FLAG-CMV-DGK isozyme epsilon in COS-7 cells [Sato 2016]; recombinant expression of human p3×FLAG-CMV-DGK isozyme eta1 in COS-7 cells [Sato 2016]; recombinant expression of human p3×FLAG-CMV-DGK isozyme gamma in COS-7 cells [Sato 2016]; recombinant expression of human p3×FLAG-CMV-DGK isozyme kappa in COS-7 cells [Sato 2016]; recombinant expression of human p3×FLAG-CMV-DGK isozyme zeta1 in COS-7 cells [Sato 2016]; gene agk, recombinant overexpression of FLAG-tagged AGK in ECa109 and KYSE510 cells [Chen 2013]; gene agk, quantitative real-time PCR enzyme expression analysis [Wang 2014]; gene agk, quantitative real-time PCR expression analysis of AGK [Zhu 2016, Sun 2016]
Purification in Homo sapiens: recombinant human His6-tagged DGK isozyme theta from COS-7 cells by nickel affinity chromatography [Sato 2016]
Application in Homo sapiens: medicine (in membranes from patients with proliferative diabetic retinopathy, vascular endothelial cells express autotaxin and acylglycerol kinase in 16 and 19 out of 22 membranes, respectively. Stromal cells express autotaxin and acylglycerol kinase in 19 and 22 out of membranes, respectively. There are significant correlations between number of blood vessels expressing the panendothelial cell marker CD34 and number of blood vessels and stromal cells expressing autotaxin and acylglycerol kinase. In proliferative diabetic retinopathy membranes, spindle-shaped myofibroblasts expressing alpha-smooth muscle actin co-express autotaxin, acylglycerol kinase and LPA1 receptor) [Abu El-Asrar 2012]; medicine (identification of a novel autosomal recessive cataract locus on 7q33-q36.1 in a multiplex consanguineous family with isolated congenital cataractl. Mutation is a splice-site mutation in AGK, encoding acylglycerol kinase, which leads to aberrant splicing and predicted premature truncation) [Aldahmesh 2012]; medicine (homozygous mutation c.3G>A, p.M1I in the gene encoding acylglycerol kinase has been identified in two brothers who presented with vascular strokes, lactic acidosis, cardiomyopathy and cataracts, abnormal muscle cell histopathology and mitochondrial function. One proband had very abnormal mitochondria with citrate synthase crystals visible in electron micrographs, associated with markedly high citrate synthase activity. Homozygous c.979A>T, p.K327* mutation has been identified in a family with four affected members, of which two have been examined. They presented with similar clinical symptoms, but no strokes. Postmortem heart and skeletal muscle tissues showed low complex I, III and IV activities in the heart, but normal in the muscle. Skin fibroblasts showed elevated lactate/pyruvate ratios and low complex I+III activity) [Siriwardena 2013]; diagnostics (the enzyme AGK-based mechanism for constitutive activation of JAK2/STAT3 signaling in solid tumors and may represent a prognostic biomarker. AGK overexpression correlates with progression and poor prognosis in human esophageal squamous cell cancer cells) [Chen 2013]; drug development (the enzyme AGK-based mechanism for constitutive activation of JAK2/STAT3 signaling in solid tumors and may represent a therapeutic target) [Chen 2013]; diagnostics (overexpression of acylglycerol kinase is associated with poorer prognosis and lymph node metastasis in nasopharyngeal carcinoma and thus the enzyme has potential as a prognostic factor for overall survival in in nasopharyngeal carcinoma, and for lymph node metastasis in nasopharyngeal carcinoma) [Zhu 2016]
Application in Homo sapiens: diagnostics (early-stage cervical squamous cell cancer (CSCC) patients with high AGK expression level had shorter progress-free survival and overall survival time compared with patients with low AGK expression levels, AGK expression level can be an independent prognostic factor for survival of early-stage CSCC patients) [Sun 2016]; medicine (high enzyme expression is significantly associated with the grade of malignancy and poor prognosis in glioma patients. The enzyme is a therapeutic target for treatment of glioma) [Liu 2016]
Names used in Homo sapiens: AGK [Bektas 2005, Spiegel 2007, Nouh 2009, Chen 2013, Wang 2014, Liu 2015, Zhu 2016, Sun 2016, Liu 2016, Kang 2017, Martensson 2017]; MULK [Spiegel 2007]; multisubstrate lipid kinase [Spiegel 2007]; 1-MGK [Sato 2016]; 1-monoacylglycerol kinase [Sato 2016]; 2-MGK [Sato 2016]; 2-monoacylglycerol kinase [Sato 2016]; cf. EC 2.7.1.107 [Sato 2016]; TIM22 complex (the enzyme mutated in Sengers syndrome is identified as a subunit of the TIM22 complex) [Martensson 2017]

Protein in Bos taurus: calf [Pieringer 1962]; studied in [Shim 1989]
Substrates and products in Bos taurus: ATP + 1-monoolein -> ADP + 1-oleoylglycerol 3-phosphate (i.e. 1-monooleolylglyerol) [Pieringer 1962, Shim 1989]; ATP + 1-palmitoylglycerol -> ADP + 1-palmitoylglycerol 3-phosphate [Pieringer 1962, Shim 1989]; ATP + 2-palmitoylglycerol -> ADP + 2-palmitoylglycerol 3-phosphate [Pieringer 1962, Shim 1989]; ATP + 1-arachidonoylglycerol -> ADP + 1-arachidonoylglycerol 3-phosphate [Shim 1989]; ATP + 1-arachidoylglycerol -> ADP + 1-arachidoylglycerol 3-phosphate [Shim 1989]; ATP + 1-caproylglycerol -> ADP + 1-caproylglycerol 3-phosphate [Shim 1989]; ATP + 1-capryloylglycerol -> ADP + 1-capryloylglycerol 3-phosphate [Shim 1989]; ATP + 1-lauroylglycerol -> ADP + 1-lauroylglycerol 3-phosphate [Shim 1989]; ATP + 1-linolenoylglycerol -> ADP + 1-linolenoylglycerol 3-phosphate [Shim 1989]; ATP + 1-linoleoylglycerol -> ADP + 1-linoleoylglycerol 3-phosphate [Shim 1989]; ATP + 1-myristoylglycerol -> ADP + 1-myristoylglycerol 3-phosphate [Shim 1989]; ATP + 1-palmitoleoylglycerol -> ADP + 1-palmitoleoylglycerol 3-phosphate [Shim 1989]; ATP + 1-stearoylglycerol -> ADP + 1-stearoylglycerol 3-phosphate [Shim 1989]; ATP + 2-arachidonoylglycerol -> ADP + 2-arachidonoylglycerol 3-phosphate [Shim 1989]; ATP + 2-arachidoylglycerol -> ADP + 2-arachidoylglycerol 3-phosphate [Shim 1989]; ATP + 2-caproylglycerol -> ADP + 2-caproylglycerol 3-phosphate [Shim 1989]; ATP + 2-lauroylglycerol -> ADP + 2-lauroylglycerol 3-phosphate [Shim 1989]; ATP + 2-linolenoylglycerol -> ADP + 2-linolenoylglycerol 3-phosphate [Shim 1989]; ATP + 2-linoleoylglycerol -> ADP + 2-linoleoylglycerol 3-phosphate [Shim 1989]; ATP + 2-monoolein -> ADP + 2-oleoyoglycerol 3-phosphate (i.e. 2-monooleolylglyerol) [Shim 1989]; ATP + 2-palmitoleoylglycerol -> ADP + 2-palmitoleoylglycerol 3-phosphate [Shim 1989]; ATP + 2-stearoylglycerol -> ADP + 2-stearoylglycerol 3-phosphate [Shim 1989]; 1-monostearin amongst the 1-acylglycerols and 2-monoarachidonin amongst the 2-acylglycerols give the highest activity [Shim 1989]; preference for substrates with unsaturated fatty acids except for 1- and 2-monostearins [Shim 1989]
Metals and ions in Bos taurus: Ca2+ (5 mM, 58% as effective as Mg2+ in activation) [Shim 1989]; Co2+ (5 mM, 60% as effective as Mg2+ in activation) [Shim 1989]; Cu2+ (5 mM, 51% as effective as Mg2+ in activation) [Shim 1989]; Fe2+ (5 mM, 60% as effective as Mg2+ in activation) [Shim 1989]; Mg2+ (required) [Shim 1989]; Mg2+ (optimal concentration is 10 mM) [Shim 1989]; Mn2+ (5 mM, as effective as Mg2+ in activation) [Shim 1989]; Ni2+ (5 mM, 60% as effective as Mg2+ in activation) [Shim 1989]; Zn2+ (5 mM, 48% as effective as Mg2+ in activation) [Shim 1989]
Activators (+) in Bos taurus: glutathione (stimulates) [Pieringer 1962]; protein peak eluted from hydroxylapatite by 25 mM phosphate activates and stabilizes [Shim 1989]; Phospholipids (e.g. phosphatidylcholine, phosphatidylethanolamine or sphingomyelin, inhibition alone, synergistic activation with the protein peak eluted from hydroxylapatite by 25 mM phosphate) [Shim 1989]
Inhibitors (-) in Bos taurus: p-chloromercuriphenylsulfonate [Pieringer 1962]; 5,5'-dithiobis(2-nitrobenzoic acid) (DTT prevents inhibition) [Shim 1989]; NEM (DTT prevents inhibition) [Shim 1989]; p-chloromercuriphenylsulfonate (DTT prevents inhibition) [Shim 1989]; phosphatidylcholine (inhibition alone, synergistic activation with the protein peak eluted from hydroxylapatite by 25 mM phosphate) [Shim 1989]; phosphatidylethanolamine (inhibition alone, synergistic activation with the protein peak eluted from hydroxylapatite by 25 mM phosphate) [Shim 1989]; sphingomyelin (inhibition alone, synergistic activation with the protein peak eluted from hydroxylapatite by 25 mM phosphate) [Shim 1989]
Localisation in Bos taurus: cytoplasm [Pieringer 1962]; microsome [Pieringer 1962]; cytosol [Shim 1989]
Source tissue in Bos taurus: brain [Pieringer 1962, Shim 1989]
Subunits in Bos taurus: x * 72000, SDS-PAGE, enzyme exists as a complex that is stabilized by 0.5 M NaCl and, on complete dissociation yields a major protein of MW 72000 [Shim 1989]
Molecular weight in Bos taurus: 72000 Da (x * 72000, SDS-PAGE, enzyme exists as a complex that is stabilized by 0.5 M NaCl and, on complete dissociation yields a major protein of MW 72000) [Shim 1989]
Stability in Bos taurus: DTT, EDTA or ATP stabilizes during purification [Shim 1989]; protein peak eluted from hydroxylapatite by 25 mM phosphate activates and stabilizes [Shim 1989]

References:
[Pieringer 1962] Pieringer, R.A.; Hokin, L.E. Biosynthesis of lysophosphatidic acid from monoglyceride and adenosine triphosphate (1962), J. Biol. Chem., 237, 653-658.
[Shim 1989] Shim, Y.H.; Lin, C.H.; Strickland, K.P. The purification and properties of monoacylglycerol kinase from bovine brain (1989), Biochem. Cell Biol., 67, 233-241.
[Spiegel 2005] Spiegel, S.; Milstien, S. Critical role of acylglycerol kinase in epidermal growth factor-induced mitogenesis of prostate cancer cells (2005), Biochem. Soc. Trans., 33, 1362-1365.
[Bektas 2005] Bektas, M.; Payne, S.G.; Liu, H.; Goparaju, S.; Milstien, S.; Spiegel, S. A novel acylglycerol kinase that produces lysophosphatidic acid modulates cross talk with EGFR in prostate cancer cells (2005), J. Cell. Biol., 169, 801-811.
[Spiegel 2007] Spiegel, S.; Milstien, S. Functions of the multifaceted family of sphingosine kinases and some close relatives (2007), J. Biol. Chem., 282, 2125-2129.
[Nouh 2009] Nouh, M.A.; Wu, X.X.; Okazoe, H.; Tsunemori, H.; Haba, R.; Abou-Zeid, A.M.; Saleem, M.D.; Inui, M.; Sugimoto, M.; Aoki, J.; Kakehi, Y. Expression of autotaxin and acylglycerol kinase in prostate cancer: association with cancer development and progression (2009), Cancer Sci., 100, 1631-1638.
[Abu El-Asrar 2012] Abu El-Asrar, A.M.; Missotten, L.; Geboes, K. Expression of autotaxin and acylglycerol kinase in proliferative vitreoretinal epiretinal membranes (2012), Acta Ophthalmol., 90, e84-e89.
[Aldahmesh 2012] Aldahmesh, M.A.; Khan, A.O.; Mohamed, J.Y.; Alghamdi, M.H.; Alkuraya, F.S. Identification of a truncation mutation of acylglycerol kinase (AGK) gene in a novel autosomal recessive cataract locus (2012), Hum. Mutat., 33, 960-962.
[Siriwardena 2013] Siriwardena, K.; Mackay, N.; Levandovskiy, V.; Blaser, S.; Raiman, J.; Kantor, P.F.; Ackerley, C.; Robinson, B.H.; Schulze, A.; Cameron, J.M. Mitochondrial citrate synthase crystals: novel finding in Sengers syndrome caused by acylglycerol kinase (AGK) mutations (2013), Mol. Genet. Metab., 108, 40-50.
[Sato 2016] Sato, Y.; Murakami, C.; Yamaki, A.; Mizuno, S.; Sakai, H.; Sakane, F. Distinct 1-monoacylglycerol and 2-monoacylglycerol kinase activities of diacylglycerol kinase isozymes (2016), Biochim. Biophys. Acta, 1864, 1170-1176.
[Chen 2013] Chen, X.; Ying, Z.; Lin, X.; Lin, H.; Wu, J.; Li, M.; Song, L. Acylglycerol kinase augments JAK2/STAT3 signaling in esophageal squamous cells (2013), J. Clin. Invest., 123, 2576-2589.
[Wang 2014] Wang, X.; Lin, C.; Zhao, X.; Liu, A.; Zhu, J.; Li, X.; Song, L. Acylglycerol kinase promotes cell proliferation and tumorigenicity in breast cancer via suppression of the FOXO1 transcription factor (2014), Mol. Cancer, 13, 106.
[Liu 2015] Liu, G.; Ren, X.; Gao, C.; Zhang, W. Acylglycerol kinase promotes the proliferation and cell cycle progression of oral squamous cell carcinoma (2015), Mol. Med. Rep., 12, 2225-2230.
[Zhu 2016] Zhu, Q.; Cao, S.M.; Lin, H.X.; Yang, Q.; Liu, S.L.; Guo, L. Overexpression of acylglycerol kinase is associated with poorer prognosis and lymph node metastasis in nasopharyngeal carcinoma (2016), Tumour Biol., 37, 3349-3357.
[Sun 2016] Sun, F.; Xiong, Y.; Zhou, X.H.; Li, Q.; Xiao, L.; Long, P.; Li, L.J.; Cai, M.Y.; Wei, Y.X.; Ma, Y.L.; Yu, Y.H. Acylglycerol kinase is over-expressed in early-stage cervical squamous cell cancer and predicts poor prognosis (2016), Tumour Biol., 37, 6729-6736.
[Liu 2016] Liu, N.; Wang, Z.; Cheng, Y.; Zhang, P.; Wang, X.; Yang, H.; Liu, H.; Zhang, Y.; Tu, Y. Acylglycerol kinase functions as an oncogene and an unfavorable prognostic marker of human gliomas (2016), Hum. Pathol., 58, 105-112 .
[Kang 2017] Kang, Y.; Stroud, D.A.; Baker, M.J.; De Souza, D.P.; Frazier, A.E.; Liem, M.; Tull, D.; Mathivanan, S.; McConville, M.J.; Thorburn, D.R.; Ryan, M.T.; Stojanovski, D. Sengers syndrome-associated mitochondrial acylglycerol kinase is a subunit of the human TIM22 protein import complex (2017), Mol. Cell, 67, 457-470.e5 .
[Martensson 2017] Martensson, C.U.; Becker, T. Acylglycerol kinase mitochondrial protein transport meets lipid biosynthesis (2017), Trends Cell Biol., 27, 700-702 .